Transcription factor: HR (HR lysine demethylase and nuclear receptor corepressor)
Species: Homo sapiens
Database: CollecTRI
Content: signed transcription factor to target gene interactions collected from curated and text-mined resources

Activated targets (1):
- OLR1 (oxidized low density lipoprotein receptor 1): TRRUST; PMID 20881612

Repressed targets (1):
- MSX2 (msh homeobox 2): ExTRI, NTNU curated; PMID 23702391

Targets with no sign in the literature, counted as activated by default (92):
- ABCB1 (ATP binding cassette subfamily B member 1): ExTRI; PMID 7838133
- ABL1 (ABL proto-oncogene 1, non-receptor tyrosine kinase): ExTRI; PMID 11734654
- ACHE (acetylcholinesterase (Yt blood group)): ExTRI; PMID 2951587, 7491791, 9603968, 9789819
- ADAMTS7 (ADAM metallopeptidase with thrombospondin type 1 motif 7): ExTRI; PMID 11934644
- APOA1 (apolipoprotein A1): ExTRI; PMID 22727790
- BGLAP (bone gamma-carboxyglutamate protein): ExTRI; PMID 22732553
- BRCA1 (BRCA1 DNA repair associated): ExTRI; PMID 23285190
- CAMP (cathelicidin antimicrobial peptide): ExTRI; PMID 22466564
- CASP14 (caspase 14): ExTRI; PMID 23800061
- CCL2 (C-C motif chemokine ligand 2): ExTRI; PMID 17276989, 8197118
- CCL7 (C-C motif chemokine ligand 7): ExTRI; PMID 10792504
- CCND1 (cyclin D1): ExTRI; PMID 23469153
- CCND3 (cyclin D3): ExTRI; PMID 20229177
- CCNE1 (cyclin E1): ExTRI; PMID 11268000
- CDH1 (cadherin 1): ExTRI; PMID 17997862
- CDK4 (cyclin dependent kinase 4): ExTRI; PMID 23469153
- CDKN1A (cyclin dependent kinase inhibitor 1A): ExTRI; PMID 15003515, 17947333
- CHRM4 (cholinergic receptor muscarinic 4): ExTRI; PMID 9038202
- CHRNA7 (cholinergic receptor nicotinic alpha 7 subunit): ExTRI; PMID 21979958
- CIITA (class II major histocompatibility complex transactivator): ExTRI; PMID 8990384
- CISH (cytokine inducible SH2 containing protein): ExTRI; PMID 9129017
- CRHR1 (corticotropin releasing hormone receptor 1): ExTRI; PMID 9145917
- CYP24A1 (cytochrome P450 family 24 subfamily A member 1): ExTRI; PMID 19819974
- CYP2B6 (cytochrome P450 family 2 subfamily B member 6): ExTRI; PMID 2359402
- CYP3A4 (cytochrome P450 family 3 subfamily A member 4): ExTRI; PMID 23845848
- DIO3 (iodothyronine deiodinase 3): ExTRI; PMID 19819974
- DLD (dihydrolipoamide dehydrogenase): ExTRI; PMID 2951587
- DLX3 (distal-less homeobox 3): ExTRI; PMID 22442153
- DMD (dystrophin): ExTRI; PMID 16730384
- DRD1 (dopamine receptor D1): ExTRI; PMID 8836034
- FCGR1A (Fc gamma receptor Ia): ExTRI; PMID 7565811
- FFAR1 (free fatty acid receptor 1): ExTRI; PMID 17525159, 22308370
- FLT4 (fms related receptor tyrosine kinase 4): ExTRI; PMID 17948123
- FN1 (fibronectin 1): ExTRI; PMID 9472782
- GDF15 (growth differentiation factor 15): ExTRI; PMID 18413810
- GRIA2 (glutamate ionotropic receptor AMPA type subunit 2): ExTRI; PMID 12351716
- HIGD1A (HIG1 hypoxia inducible domain family member 1A): ExTRI; PMID 3116409
- HPSE (heparanase): ExTRI; PMID 21615202, 23418541
- ICAM1 (intercellular adhesion molecule 1): ExTRI; PMID 15860735
- IFNG (interferon gamma): ExTRI; PMID 19258311, 8930134
- IGFBP1 (insulin like growth factor binding protein 1): ExTRI; PMID 10226804
- IL1B (interleukin 1 beta): ExTRI; PMID 11423555
- IL3 (interleukin 3): ExTRI; PMID 12574125
- IL6 (interleukin 6): ExTRI; PMID 1421375
- KIFBP (kinesin family binding protein): ExTRI; PMID 18727915
- L1CAM (L1 cell adhesion molecule): ExTRI; PMID 17903170, 21150308
- LAMB1 (laminin subunit beta 1): ExTRI; PMID 8869109
- MAP3K7 (mitogen-activated protein kinase kinase kinase 7): ExTRI; PMID 21918865
- MCPH1 (microcephalin 1): ExTRI; PMID 22219182
- MDM2 (MDM2 proto-oncogene): ExTRI; PMID 10856296
- MMP1 (matrix metallopeptidase 1): ExTRI; PMID 22314224, 23684955
- MUSK (muscle associated receptor tyrosine kinase): ExTRI; PMID 16361705, 17873280
- MYOG (myogenin): ExTRI; PMID 11877392
- NCAM1 (neural cell adhesion molecule 1): ExTRI; PMID 10356360
- NCF1 (neutrophil cytosolic factor 1): ExTRI; PMID 19559082
- NDRG1 (N-myc downstream regulated 1): ExTRI; PMID 11237058
- NOS2 (nitric oxide synthase 2): ExTRI; PMID 20510882
- NOTCH1 (notch receptor 1): ExTRI; PMID 11376147
- NQO1 (NAD(P)H quinone dehydrogenase 1): ExTRI; PMID 21569840
- NRN1 (neuritin 1): ExTRI; PMID 21424739
- ORM1 (orosomucoid 1): ExTRI; PMID 7646813
- PDLIM7 (PDZ and LIM domain 7): ExTRI; PMID 19279104
- PER2 (period circadian regulator 2): ExTRI; PMID 22260161
- PRKCG (protein kinase C gamma): ExTRI; PMID 11877392
- PTGDR (prostaglandin D2 receptor): ExTRI; PMID 14653814
- RAD51 (RAD51 recombinase): ExTRI; PMID 20802511, 22587838, 23285190
- RAPSN (receptor associated protein of the synapse): ExTRI; PMID 20720118
- RB1 (RB transcriptional corepressor 1): ExTRI; PMID 11268000
- RPE65 (retinoid isomerohydrolase RPE65): ExTRI; PMID 17690899
- RRM1 (ribonucleotide reductase catalytic subunit M1): ExTRI; PMID 21615202
- SAMHD1 (SAM and HD domain containing deoxynucleoside triphosphate triphosphohydrolase 1): ExTRI; PMID 20510882
- SGIP1 (SH3GL interacting endocytic adaptor 1): ExTRI; PMID 16777165
- SLA (Src like adaptor): ExTRI; PMID 10933163
- SLC26A3 (solute carrier family 26 member 3): ExTRI; PMID 10933163
- SLC3A2 (solute carrier family 3 member 2): ExTRI; PMID 11585798
- SPHK1 (sphingosine kinase 1): ExTRI; PMID 18574469
- SPMAP2 (sperm microtubule associated protein 2): ExTRI; PMID 19001083
- TAB1 (TGF-beta activated kinase 1 (MAP3K7) binding protein 1): ExTRI; PMID 21918865
- TAB2 (TGF-beta activated kinase 1 (MAP3K7) binding protein 2): ExTRI; PMID 21918865
- TAB3 (TGF-beta activated kinase 1 (MAP3K7) binding protein 3): ExTRI; PMID 21918865
- TGFA (transforming growth factor alpha): ExTRI; PMID 9808147
- TGFB1 (transforming growth factor beta 1): ExTRI; PMID 16839530
- THY1 (Thy-1 cell surface antigen): ExTRI; PMID 18931914
- TIMP1 (TIMP metallopeptidase inhibitor 1): ExTRI; PMID 11934644
- TNF (tumor necrosis factor): ExTRI; PMID 10933163, 11490006, 12724409, 14638848
- TNFRSF12A (TNF receptor superfamily member 12A): ExTRI; PMID 23378579
- TP53 (tumor protein p53): ExTRI; PMID 11196199
- TRIM5 (tripartite motif containing 5): ExTRI; PMID 21918865
- TUBB3 (tubulin beta 3 class III): ExTRI; PMID 19553662
- UGT1A7 (UDP glucuronosyltransferase family 1 member A7): ExTRI; PMID 20026302
- VEGFA (vascular endothelial growth factor A): ExTRI; PMID 10585594, 12393646, 12433987
- XRCC1 (X-ray repair cross complementing 1): ExTRI; PMID 10567581
